Derl2: innate immunity interactions
Curated in InnateDB. Organism: Mus musculus.

Amfr interacts with Derl2 (physical association). anti tag coimmunoprecipitation, epithelial cell, embryonic kidney cell line, PMID 18216283